HBZ (hemoglobin, zeta)
Signalling relations curated in SPIKE. Organism: Homo sapiens.

Interacts with: FGFR3 (IP) [PMID 16169070]; HBB (IP) [PMID 16189514]